Global developmental delay with speech and behavioral abnormalities
KEGG disease H02784
Category: Mental and behavioural disorder

Global developmental delay with speech and behavioral abnormalities (GDSBA) is a rare genetic disorder characterized by developmental delay/intellectual disability and a spectrum of neurobehavioral phenotypes including autism and ADHD. It has been reported that mutations in TNRC6B cause this disease. TNRC6B encodes a protein important for RNA silencing.

Genes
- TNRC6B (trinucleotide repeat containing adaptor 6B)

Classification
- Human diseases in ICD-11 classification > 06 Mental, behavioural or neurodevelopmental disorders > Neurodevelopmental disorders > 6A00  Disorders of intellectual development

Cross-references
- ICD-11: 6A00
- OMIM: 619243

References
- Eising E et al. A set of regulatory genes co-expressed in embryonic human brain is implicated in disrupted speech development. Mol Psychiatry 24:1065-1078 (2019) doi:10.1038/s41380-018-0020-x
- Granadillo JL et al. Pathogenic variants in TNRC6B cause a genetic disorder characterised by developmental delay/intellectual disability and a spectrum of neurobehavioural  phenotypes including autism and ADHD. J Med Genet 57:717-724 (2020) doi:10.1136/jmedgenet-2019-106470
